Prkcq (protein kinase C, theta)
Mus musculus, PhosphoSitePlus kinase-substrate dataset

Notation: residue and position, then seven residues on each side, with modifiable residues in lower case

Substrates (12):
- Ptpn6 (protein tyrosine phosphatase, non-receptor type 6): S591 DKEKNKGsLKRK___ (in vivo, human kinase)
- Aicda (activation-induced cytidine deaminase): S3 _____MDsLLMKQKK (in vitro, human kinase)
- Spn (sialophorin): S347 RRKsRQGsLVLEELK (in vitro)
- Pdpk1 (3-phosphoinositide dependent protein kinase 1): S532 TYYLMDPsGNAHKWC in PH_3 (in vitro, human kinase); S504 LKGEIPWsQELRPEA in PH_3 (in vitro, human kinase); S532 TYYLMDPsGNAHKWC in PH_3 (in vivo); S504 LKGEIPWsQELRPEA in PH_3 (in vivo)
- Ndrg2 (N-myc downstream regulated gene 2): S332 LsRsRtAsLtsAAsI (in vivo)
- Ncoa1 (nuclear receptor coactivator 1): S1271 MPVPPPQssLLQQTP in DUF1518 (in vivo); S1272 PVPPPQssLLQQTPP in DUF1518 (in vivo)
- Rdx (radixin): T564 AGRDKYKtLRQIRQG in ERM_C (in vivo)
- Klf1 (Kruppel-like transcription factor 1 (erythroid)): S50 PPNPTGPsLHVSLkS (in vivo and in vitro)
- Cd4 (CD4 antigen): S432 QRQAARMsQIKRLLS in Tcell_CD4_C (in vitro, human kinase); S432 QRQAARMsQIKRLLS in Tcell_CD4_C (in vivo)
- Irs1 (insulin receptor substrate 1): S318 MVGGKPGsFRVRASs (in vitro, human kinase); S1097 GCRRRHssEtFSAPt (in vivo)
- Card11 (caspase recruitment domain family, member 11): S564 QPHRSRSsIMsItAE (in vitro, human kinase); S657 LERPFRPsVTSGGHV (in vitro, human kinase); S649 NLMLRKFsLERPFRP (in vitro, human kinase)
- Pip5k1b (phosphatidylinositol-4-phosphate 5-kinase, type 1 beta): S413 PSKKRCNsIAALKAT (in vitro, human kinase)
